leucine-rich repeats and immunoglobulin-like domains protein 1/3
KEGG ortholog K24610
Symbol: LRIG1_3

Functional classification:
* KEGG Orthology (KO) > Not Included in Pathway or Brite > Unclassified: signaling and cellular processes > Signaling proteins

Genes in model organisms:
* Homo sapiens (human): LRIG3, LRIG1
* Mus musculus (house mouse): Lrig1, Lrig3
* Drosophila melanogaster (fruit fly): lbk
* Caenorhabditis elegans (nematode): sma-10
* Rattus norvegicus (rat): Lrig3, Lrig1
* Danio rerio (zebrafish): lrig1, lrig3

Cross-references:
* TC: 8.A.43.1

References:
* Guo D et al. The LRIG gene family has three vertebrate paralogs widely expressed in human and mouse tissues and a homolog in Ascidiacea. Genomics 84:157-65 (2004) doi:10.1016/j.ygeno.2004.01.013
